Organisms with evidence: Arabidopsis thaliana, Zea mays
Source: MetaCyc

Steps:
1. UDP-α-D-glucose + (indol-3-yl)acetate => 1-O-(indol-3-ylacetyl)-β-D-glucose + UDP (EC 2.4.1.121)
   enzyme: UDP-glucose:indole-3-acetate b-D-glucosyltransferase, gene not recorded (protein IAA-glucose synthase); inhibited by 2,4-dichlorophenoxyacetate, a 1-phosphatidyl-1D-myo-inositol, trans-zeatin, N-β-D-glucosyl-(indol-3-yl)acetate, diphosphate, UDP, a 1,2-diacyl-sn-glycerol 3-phosphate, an L-1-phosphatidylethanolamine
   enzyme: indole-3-acetic acid glucosyltransferase [Arabidopsis thaliana], encoded by UGT84B1 (At2g23260)
   enzyme: UDP-glucose:indole-3-acetate b-D-glucosyltransferase [Zea mays], encoded by iaglu
2. myo-inositol + 1-O-(indol-3-ylacetyl)-β-D-glucose => 1D-1-O-(indol-3-yl)acetyl-myo-inositol + D-glucopyranose (EC 2.3.1.72)
   enzyme: indole-3-acetyl-β-1-D-glucoside:myo-inositol indoleacetyltransferase, gene not recorded (protein IAA-myo-inositol synthase)
3. UDP-α-D-galactose + 1D-1-O-(indol-3-yl)acetyl-myo-inositol => H+ + 5-O-(indol-3-ylacetyl-myo-inositol) D-galactoside + UDP (EC 2.4.1.156)
   enzyme: UDP-galactose:indol-3-ylacetyl-myo-inositol 5-O-D-galactosyltransferase, gene not recorded (protein indol-3-ylacetyl-myo-inositol galactoside synthase)
4. UDP-β-L-arabinopyranose + 1D-1-O-(indol-3-yl)acetyl-myo-inositol => H+ + UDP + (indol-3-yl)acetyl-myo-inositol L-arabinoside (EC 2.4.2.34)
   no enzyme is linked to this step in the database
   follows step 2

Genes (2): UGT84B1, iaglu

The pathway described above is: indole-3-acetate inactivation IX

Identifier: PWY-1741
Synonyms: indole-3-acetic acid-ester conjugate biosynthesis; IAA-ester conjugation; IAA-ester conjugate biosynthesis; indole-3-acetyl-ester conjugate biosynthesis; indole-3-acetic acid inactivation IX
Pathway class: Indole-3-acetate Inactivation
Expected taxonomic range: Embryophyta
